D-Alanine metabolism in Pseudomonas putida
Subsystem of Nogales2020 - Genome-scale metabolic network of Pseudomonas putida (iJN1462) (BioModels BIOMD0000001093), a genome-scale metabolic model of Pseudomonas putida. It holds 2 reactions and 4 genes.
The model assigns no subsystems; reactions are grouped by the KEGG pathway of their KEGG reaction, so a group may be only a fragment of its pathway.

reaction | equation | compartment | EC | gene rule | PMID
Alanine racemase | L-Alanine ⇌ D-Alanine | cytosol | 5.1.1.1 | dadX [PP_5269] or alr [PP_3722] | -
D-alanine-D-alanine ligase (reversible) | 2 D-Alanine + ATP ⇌ ADP + D-Alanyl-D-alanine + H+ + Phosphate | cytosol | 6.3.2.4 | ddlA [PP_4346] or ddlB [PP_1339] | -

Genes: ddlA, ddlB, dadX, alr